ZNF549 (Homo sapiens): relations recorded in Comparative Toxicogenomics Database
Pathway Commons computed the links between genes from records about chemicals. Many just mean that two genes share a chemical or a treatment in the cited papers.

ZNF549 has its expression controlled by INS [PMID 28628672].
ZNF549 is affected by 3-isobutyl-1-methyl-7H-xanthine [PMID 28628672]; Resveratrol [PMID 23557933]; benzo[a]pyrene [PMID 27901495]; bisphenol F [PMID 28628672]; chloropicrin [PMID 26352163]; dexamethasone [PMID 28628672]; doxorubicin [PMID 29803840]; fonofos [PMID 22847954]; indometacin [PMID 28628672]; iron dichloride [PMID 35984750]; parathion [PMID 22847954]; propanal [PMID 26079696]; silicon dioxide [PMID 34973136]; sodium arsenite [PMID 34032870]; temozolomide [PMID 31758290]; terbufos [PMID 22847954].